# Gadolinium Drug Metabolism Action Pathway (PW146492)

Organism: Homo sapiens
Category: Drug Action

## Compounds and other labels in the diagram
Gadolinium